oxaloglycolate reductase (decarboxylating)
Rhea reaction RHEA:13153

Enzyme classification: EC 1.1.1.92, oxaloglycolate reductase (decarboxylating)
Equation: (R)-glycerate + CO2 + NAD(+) = 2-hydroxy-3-oxosuccinate + NADH + 2 H(+)
Left side:
- (R)-glycerate [D-glycerate]: CHEBI:16659; formula C3H5O4, charge -1; SMILES O=C([O-])[C@H](O)CO
- CO2 [carbon dioxide]: CHEBI:16526; formula CO2, charge 0; SMILES O=C=O
- NAD(+) [NAD(1−)]: CHEBI:57540; formula C21H26N7O14P2, charge -1; SMILES NC(=O)c1ccc[n+]([C@@H]2O[C@H](COP(=O)([O-])OP(=O)([O-])OC[C@H]3O[C@@H](n4cnc5c(N)ncnc54)[C@H](O)[C@@H]3O)[C@@H](O)[C@H]2O)c1
Right side:
- 2-hydroxy-3-oxosuccinate [2-hydroxy-3-oxosuccinate(2−)]: CHEBI:58265; formula C4H2O6, charge -2; SMILES O=C([O-])C(=O)C(O)C(=O)[O-]
- NADH [NADH(2−)]: CHEBI:57945; formula C21H27N7O14P2, charge -2; SMILES NC(=O)C1=CN([C@@H]2O[C@H](COP(=O)([O-])OP(=O)([O-])OC[C@H]3O[C@@H](n4cnc5c(N)ncnc54)[C@H](O)[C@@H]3O)[C@@H](O)[C@H]2O)C=CC1
- 2 x H(+) [hydron]: CHEBI:15378; formula H, charge 1; SMILES [H+]
Reaction SMILES (left to right): O=C([O-])[C@H](O)CO.O=C=O.NC(=O)C1=CC=C[N+]([C@@H]2O[C@H](COP(=O)([O-])OP(=O)([O-])OC[C@H]3O[C@@H](N4C=NC5=C4N=CN=C5N)[C@H](O)[C@@H]3O)[C@@H](O)[C@H]2O)=C1>>O=C([O-])C(=O)C(O)C(=O)[O-].NC(=O)C1=CN([C@@H]2O[C@H](COP(=O)([O-])OP(=O)([O-])OC[C@H]3O[C@@H](N4C=NC5=C4N=CN=C5N)[C@H](O)[C@@H]3O)[C@@H](O)[C@H]2O)C=CC1.[H+].[H+]
Status: approved, chemically balanced.
Cross-references: MetaCyc 1.1.1.92-RXN; KEGG R01749

Literature: PMID:4385076
